Pathway figure: Asparagine N-Glycosylation pathway
Paper: Distribution of events of positive selection and population differentiation in a metabolic pathway: the case of asparagine N-glycosylation. Giovanni Marco Dall’Olio, et al. BMC Evol Biol. 2012;12:98-98. PMC3426484, F1
Text mining of the figure suggests these Homo sapiens genes: ALG13, ALG2, ALG11, ALG1, DPAGT1, DOLK, DOLPP1, GMPPA, PMM1, GMPPB, PMM2, UAP1, PGM3, MPI, RFT1, DPM2, DPM3, ALG10, ALG9, ALG12, ALG6, ALG3, ST8SIA3, MAN2A2, MGAT2, MGAT4B, MAN1A1, MANEA, ST8SIA6, MAN1A2, GANAB, MAN2A1, ST8SIA2, MGAT1, MGAT3, EDEM3, MAN1C1, ST3GAL4, OS9

Caption: Overview of the Asparagine N-Glycosylation pathway. The Quality Control Cycle (also known as Calnexin/Calreticulin Cycle), which divides the pathway into two parts, is shown as an octagon. Genes classified as ‘upstream’ in the analysis are in blue; genes classified as ‘downstream’ are in green. Genes in gray have been excluded from the network analysis (see methods).
